SBML model, repository pnnl/Pathway_Controlled_Optimization: Generated from the BioCyc Pathway/Genome Database Rhodospirillum rubrum ATCC 11170

Compartments: CCO-CYTOSOL

Species
- 2-oxoglutarate: symbol _2__45__KETOGLUTARATE_c; CHEBI:16810; cas 328-50-7; HMDB HMDB00208; PubChem 164533; KEGG C00026
- acetyl-CoA: symbol ACETYL__45__COA_c; CHEBI:57288; cas 72-89-9; HMDB HMDB01206; PubChem 45266541; KEGG C00024
- N-acetyl-L-glutamate: symbol ACETYL__45__GLU_c; CHEBI:44337; cas 1188-37-0; HMDB HMDB01138; PubChem 1549099; KEGG C00624
- ADP: symbol ADP_c; CHEBI:456216; cas 58-64-0; HMDB HMDB01341; PubChem 7058055; KEGG C00008
- AMP: symbol AMP_c; CHEBI:456215; cas 61-19-8; HMDB HMDB00045; PubChem 15938965; KEGG C00020
- L-arginine: symbol ARG_c; CHEBI:32682; cas 74-79-3; HMDB HMDB00517; PubChem 1549073; KEGG C00062
- ATP: symbol ATP_c; CHEBI:30616; cas 56-65-5; HMDB HMDB00538; PubChem 5461108; KEGG C00002
- carbamoyl phosphate: symbol CARBAMOYL__45__P_c; CHEBI:58228; cas 590-55-6; HMDB HMDB01096; PubChem 3423467; KEGG C00169
- coenzyme A: symbol CO__45__A_c; CHEBI:57287; cas 85-61-0; HMDB HMDB01423; PubChem 25113190; KEGG C00010
- N-acetyl-L-glutamate 5-semialdehyde: symbol CPD__45__469_c; CHEBI:29123; HMDB HMDB06488; PubChem 6857435; KEGG C01250
- fumarate: symbol FUM_c; CHEBI:29806; cas 110-17-8; HMDB HMDB00134; PubChem 5460307; KEGG C00122
- L-glutamine: symbol GLN_c; CHEBI:58359; cas 56-85-9; HMDB HMDB00641; PubChem 6992086; KEGG C00064
- L-glutamate: symbol GLT_c; CHEBI:29985; cas 56-86-0; HMDB HMDB00148; PubChem 5460299; KEGG C00025
- hydrogencarbonate: symbol HCO3_c; CHEBI:17544; cas 71-52-3; HMDB HMDB00595; PubChem 769; KEGG C00288
- L-arginino-succinate: symbol L__45__ARGININO__45__SUCCINATE_c; CHEBI:57472; HMDB HMDB00052; PubChem 46878376; KEGG C03406
- L-aspartate: symbol L__45__ASPARTATE_c; CHEBI:29991; cas 56-84-8; HMDB HMDB00191; PubChem 5460294; KEGG C00049
- L-citrulline: symbol L__45__CITRULLINE_c; CHEBI:57743; cas 372-75-8; HMDB HMDB00904; PubChem 6992098; KEGG C00327
- L-ornithine: symbol L__45__ORNITHINE_c; CHEBI:46911; HMDB HMDB00214; PubChem 6992088; KEGG C00077
- N-acetylglutamyl-phosphate: symbol N__45__ACETYL__45__GLUTAMYL__45__P_c; CHEBI:57936; HMDB HMDB06456; PubChem 49791951; KEGG C04133
- N-acetyl-L-ornithine: symbol N__45__ALPHA__45__ACETYLORNITHINE_c; CHEBI:57805; HMDB HMDB03357; PubChem 6992102; KEGG C00437
- NADP+: symbol NADP_c; CHEBI:58349; cas 53-59-8; HMDB HMDB00217; PubChem 15938972; KEGG C00006
- NADPH: symbol NADPH_c; CHEBI:57783; cas 2646-71-1; HMDB HMDB00221; PubChem 15983949; KEGG C00005
- diphosphate: symbol PPI_c; CHEBI:29888; cas 2466-09-3; HMDB HMDB00250; PubChem 1023; KEGG C00013
- H+: symbol PROTON_c; CHEBI:15378; cas 12408-02-5; HMDB HMDB59597; PubChem 1038; KEGG C00080
- phosphate: symbol Pi_c; CHEBI:43474; cas 14265-44-2; HMDB HMDB00973; PubChem 3681305
- H2O: symbol WATER_c; CHEBI:15377; cas 7732-18-5; HMDB HMDB02111; PubChem 962; KEGG C00001

Reactions
1. CARBPSYN-RXN: 2 ATP + L-glutamine + hydrogencarbonate + H2O => L-glutamate + carbamoyl phosphate + 2 ADP + phosphate + 2 H+
   EC 6.3.5.5, rhea 18634, KEGG R00575
2. ACETYLGLUTKIN-RXN: N-acetyl-L-glutamate + ATP => N-acetylglutamyl-phosphate + ADP
   EC 2.7.2.8, rhea 14632, KEGG R02649
3. N-ACETYLGLUTPREDUCT-RXN: H+ + N-acetylglutamyl-phosphate + NADPH => N-acetyl-L-glutamate 5-semialdehyde + NADP+ + phosphate
   EC 1.2.1.38, rhea 21591, KEGG R03443
4. ACETYLORNTRANSAM-RXN: L-glutamate + N-acetyl-L-glutamate 5-semialdehyde => N-acetyl-L-ornithine + 2-oxoglutarate
   EC 2.6.1.11, rhea 18052, KEGG R02283
5. ARGSUCCINLYA-RXN: L-arginino-succinate => L-arginine + fumarate
   EC 4.3.2.1, rhea 24023, KEGG R01086
6. ARGSUCCINSYN-RXN: L-aspartate + L-citrulline + ATP => H+ + L-arginino-succinate + diphosphate + AMP
   EC 6.3.4.5, rhea 10932, KEGG R01954
7. GLUTAMATE-N-ACETYLTRANSFERASE-RXN: L-glutamate + N-acetyl-L-ornithine => N-acetyl-L-glutamate + L-ornithine
   EC 2.3.1.35, rhea 15350, KEGG R02282
8. N-ACETYLTRANSFER-RXN: L-glutamate + acetyl-CoA => H+ + N-acetyl-L-glutamate + coenzyme A
   EC 2.3.1.1, rhea 24295, KEGG R00259
9. ORNCARBAMTRANSFER-RXN: L-ornithine + carbamoyl phosphate <=> H+ + L-citrulline + phosphate
   EC 2.1.3.3, rhea 19516, KEGG R01398